MNXR181639: alcohol dehydrogenase [NAD(P)+]

Reaction: NADH + (2E)-geranial = neral + NAD(+)
Not balanced or not checked.
Compounds:
- NADH (MNXM10; chebi:57945), C21H27N7O14P2, charge -2, SMILES NC(=O)C1=CN([C@@H]2O[C@H](COP(=O)([O-])OP(=O)([O-])OC[C@H]3O[C@@H](N4C=NC5=C4N=CN=C5N)[C@H](O)[C@@H]3O)[C@@H](O)[C@H]2O)C=CC1
- (2E)-geranial (MNXM1368412; chebi:16980), C10H16O, charge 0, SMILES CC(C)=CCC/C(C)=C/C=O
- neral (MNXM1368414; chebi:29020), C10H16O, charge 0, SMILES CC(C)=CCC/C(C)=C\C=O
- NAD(+) (MNXM8; chebi:57540), C21H26N7O14P2, charge -1, SMILES NC(=O)C1=CC=C[N+]([C@@H]2O[C@H](COP(=O)([O-])OP(=O)([O-])OC[C@H]3O[C@@H](N4C=NC5=C4N=CN=C5N)[C@H](O)[C@@H]3O)[C@@H](O)[C@H]2O)=C1
EC numbers: 1.1.1.71 (alcohol dehydrogenase [NAD(P)(+)])

The same reaction in each source database:
- ModelSEED rxn36315 (alcohol dehydrogenase [NAD(P)+]; ALCOHOL-DEHYDROGENASE-NADP+-RXN.c.metaexp.CPD-9762_GERANIAL_NAD_NADH; alcohol dehydrogenase [NAD(P)]; alcohol:NAD(P)+ oxidoreductase; aldehyde reductase (NADPH/NADH); retinal reductase): NAD + H+ + Neral = NADH + Geranial
